Data on one enzyme class from the literature (BRENDA)
Reaction: a 3beta-hydroxy-4alpha-methylsteroid-4beta-carboxylate + NAD(P)+ = a 4alpha-methyl-3-oxosteroid + NAD(P)H + CO2 + H+
Natural substrates and products in Methylococcus capsulatus: 4-desmethyllanosterol + NAD(P)+ -> 4-desmethyllanosterone + NAD(P)H + CO2 + H+ [Lee 2018]; lanosterol + NAD(P)+ -> lanosterone + NAD(P)H + CO2 + H+ [Lee 2018]
Cofactors in Methylococcus capsulatus: NADH [Lee 2018]; NADPH [Lee 2018]
Function in Methylococcus capsulatus: metabolism (the enzyme participates in sterol C-4 demethylation) [Lee 2018]
Natural substrates and products in Methylococcus capsulatus Texas H156DRAFT2756-2755: 4-desmethyllanosterol + NAD(P)+ -> 4-desmethyllanosterone + NAD(P)H + CO2 + H+ [Lee 2018]; lanosterol + NAD(P)+ -> lanosterone + NAD(P)H + CO2 + H+ [Lee 2018]

Enzyme: EC 1.1.1.417: 3beta-hydroxysteroid-4beta-carboxylate 3-dehydrogenase (decarboxylating).
Class: Oxidoreductases > Acting on the CH-OH group of donors > With NAD+ or NADP+ as acceptor
Synonyms: sdmB
MetaCyc pathways: sterol biosynthesis (methylotrophs)
Protein in Methylococcus capsulatus: studied in [Lee 2018]
Names used in Methylococcus capsulatus: sdmB [Lee 2018]
Protein in Methylococcus capsulatus Texas H156DRAFT2756-2755: studied in [Lee 2018]

References:
[Lee 2018] Lee, A.; Banta, A.; Wei, J.; Kiemle, D.; Feng, J.; Giner, J.; Welander, P. C-4 sterol demethylation enzymes distinguish bacterial and eukaryotic sterol synthesis (2018), Proc. Natl. Acad. Sci. USA, 115, 5884-5889 .